ITGA1-ITGB1-PTPN2 complex

Organism: Homo sapiens

Subunits:
Integrin alpha-1 (ITGA1, UniProt P56199). Integrin alpha-1/beta-1 is a receptor for laminin and collagen. It recognizes the proline-hydroxylated sequence G-F-P-G-E-R in collagen. Involved in anchorage-dependent, negative regulation of EGF-stimulated cell growth.
Integrin beta-1 (ITGB1, UniProt P05556)
Tyrosine-protein phosphatase non-receptor type 2 (PTPN2, UniProt P17706), EC 3.1.3.48